Reaction catalysed:
- ATP + [NEDD8 protein] + [E1 NEDD8-activating enzyme]-L-cysteine = AMP + diphosphate + [E1 NEDD8-activating enzyme]-S-[NEDD8 protein]-yl-L-cysteine
Pathways recorded on its proteins:
- Protein modification; protein neddylation (11)

Swiss-Prot proteins (11 in 11 organisms):
- Arabidopsis thaliana (Mouse-ear cress): ECR1 (O65041)
- Caenorhabditis elegans: rfl-1 (Q19360)
- Danio rerio (Zebrafish) (Brachydanio rerio): uba3 (Q7ZVX6)
- Dictyostelium discoideum (Social amoeba): uba3 (Q54QG9)
- Drosophila melanogaster (Fruit fly): Uba3 (Q9V6U8)
- Homo sapiens (Human): UBA3 (Q8TBC4)
- Mus musculus (Mouse): Uba3 (Q8C878)
- Pongo abelii (Sumatran orangutan) (Pongo pygmaeus abelii): UBA3 (Q5R4A0)
- Rattus norvegicus (Rat): Uba3 (Q99MI7)
- Saccharomyces cerevisiae (strain ATCC 204508 / S288c) (Baker's yeast): UBA3 (Q99344)
- Schizosaccharomyces pombe (strain 972 / ATCC 24843) (Fission yeast): uba3 (Q09765)

This is EC 6.2.1.64, E1 NEDD8-activating enzyme.
Other names: NEDD-activating enzyme E1
Class: Ligases (EC 6.-.-.-) > Forming carbon-sulfur bonds (EC 6.2.-.-) > Acid--thiol ligases (EC 6.2.1.-)
Comments:
- Some RING-type E3 ubiquitin transferase (EC 2.3.2.27) are not able to bind a substrate protein directly.
- Instead, they form complexes with a cullin scaffold protein and a substrate recognition module, which are known as CRL (Cullin-RING-Ligase) complexes.
- The cullin protein needs to be activated by the ubiquitin-like protein NEDD8 in a process known as neddylation.
- Like ubiquitin, the NEDD8 protein ends with two glycine residues.
- The E1 NEDD8-activating enzyme activates NEDD8 in an ATP-dependent reaction by forming a high-energy thioester intermediate between NEDD8 and one of its cysteine residues.
- The activated NEDD8 is subsequently transferred to a cysteine residue of EC 2.3.2.34, and is eventually conjugated to a lysine residue of specific substrates in the presence of the appropriate E3 transferase (EC 2.3.2.32).
